lomerizine
Homo sapiens, Comparative Toxicogenomics Database, MeSH C052424

Lomerizine results in decreased activity of protein:
- KCNH2 (PMID 28551711)

Effects on cell and tissue processes:
- lomerizine inhibits the reaction [Serotonin results in increased monoatomic ion transport], in HEK293 Cells (PMID 19783864)
- lomerizine results in decreased monoatomic ion transport, in HEK293 Cells (PMID 19783864)
